2,3-bisphosphoglycerate-independent phosphoglycerate mutase (gene APGM, UniProt A5UKY4, HMDBP13153); also called BPG-independent PGAM, Phosphoglyceromutase, aPGAM

Organism: Methanobrevibacter smithii ATCC 35061
EC: 5.4.2.12
Specific function: Catalyzes the interconversion of 2-phosphoglycerate and 3-phosphoglycerate.
Domains: Metalloenzyme (PF01676), PhosphMutase (PF10143)

Pathways:
Biosynthesis of amino acids (map01230); Biosynthesis of secondary metabolites (map01110); Carbon metabolism (map01200); Glycine, serine and threonine metabolism (map00260); glycolysis; Glycolysis / Gluconeogenesis (map00010); Methane metabolism (map00680); Microbial metabolism in diverse environments (map01120)

Gene Ontology:
Biological process: glycolysis
Molecular function: metal ion binding; 2,3-bisphosphoglycerate-independent phosphoglycerate mutase activity

References:
PMID 17563350